Fatty acid beta-oxidation in Escherichia coli O157:H7 (strain EC4115 / EHEC)

Class: Lipid metabolism

Member: Fatty acid oxidation complex subunit alpha, gene fadB (ECH74115_5285), UniProt B5YY93, EC 4.2.1.17, 5.1.2.3, 5.3.3.8, 1.1.1.35
  a (3S)-3-hydroxyacyl-CoA + NAD(+) = a 3-oxoacyl-CoA + NADH + H(+) [RHEA:22432]
  a (3S)-3-hydroxyacyl-CoA = a (2E)-enoyl-CoA + H2O [RHEA:16105]
  a 4-saturated-(3S)-3-hydroxyacyl-CoA = a (3E)-enoyl-CoA + H2O [RHEA:20724]
  (3S)-3-hydroxybutanoyl-CoA = (3R)-3-hydroxybutanoyl-CoA [RHEA:21760]
  a (3Z)-enoyl-CoA = a 4-saturated (2E)-enoyl-CoA [RHEA:45900]
  a (3E)-enoyl-CoA = a 4-saturated (2E)-enoyl-CoA [RHEA:45228]
  Evidence for the pathway: by sequence model
Member: 3-ketoacyl-CoA thiolase, gene fadI (ECH74115_3485), UniProt B5YXY5, EC 2.3.1.16
  an acyl-CoA + acetyl-CoA = a 3-oxoacyl-CoA + CoA [RHEA:21564]
  Location: Cytoplasm
  Evidence for the pathway: by sequence model
Member: Fatty acid oxidation complex subunit alpha, gene fadJ (ECH74115_3484), UniProt B5YXY4, EC 4.2.1.17, 5.1.2.3, 1.1.1.35
  a (3S)-3-hydroxyacyl-CoA = a (2E)-enoyl-CoA + H2O [RHEA:16105]
  a 4-saturated-(3S)-3-hydroxyacyl-CoA = a (3E)-enoyl-CoA + H2O [RHEA:20724]
  a (3S)-3-hydroxyacyl-CoA + NAD(+) = a 3-oxoacyl-CoA + NADH + H(+) [RHEA:22432]
  (3S)-3-hydroxybutanoyl-CoA = (3R)-3-hydroxybutanoyl-CoA [RHEA:21760]
  Location: Cytoplasm
  Evidence for the pathway: by sequence model
